LGK974 inhibits PORCN

Organism: Homo sapiens
Source: Reactome R-HSA-5340573

Parent pathway: Signaling by WNT in cancer

Aberrant WNT signaling is associated with the development of numerous cancers, and strategies for targeting this pathway are under intense investigation (reviewed in Polakis, 2012; Polakis, 2000; Yao et al, 2011). Secretion of WNT ligand depends on its PORCN-dependent palmitoleoylation in the ER, making PORCN a attractive therapeutic target in cases where WNT is aberrantly over-expressed (reviewed in MacDonald et al, 2009). LGK974 is a PORCN-inhibitor that was identified in a screen for compounds that abrogate the secretion of WNT ligands, and is in Phase I clinical trials for the treatment of WNT-dependent cancers (Liu et al, 2013)
References, PMID: 24277854, 10921899, 22438566, 19619488, 21486121

Steps:

1. PORCN-inhibitor LGK974 prevents WNT ligand palmitoyltation and secretion
Porcupine (PORCN) is an O-acyl-transferase that catalyzes the palmitoleoylation of WNT ligands at the conserved S209 (van den Heuvel et al, 1993; Kadowaki et al, 1996; Hofmann, 2000). This lipid modification is required for the trafficking of WNT ligands from the ER to the cell surface, and is also required for binding to the FZD receptors. In the absence of PORCN, WNT ligand accumulates in the ER and WNT signaling is abrogated (reviewed in MacDonald et al, 2009; Takada et al, 2006; Janda et al, 2012; Herr and Basler, 2012; Ching et al, 2008). PORCN is required for activity of all human WNT ligands (Proffitt et al, 2012; Najdi et al, 2012).
LGK974 is a small molecule inhibitor of PORCN that was identified in a screen for compounds that block WNT secretion (Liu et al, 2013). LGK974 potently blocks WNT signaling in vitro and in vivo and is in Phase I clinical trials (NCT01351103) for use in the treatment of WNT-dependent cancers.
Inputs: LGK974 [endoplasmic reticulum lumen] + PORCN [endoplasmic reticulum membrane]
Outputs: PORCN:LGK974 [endoplasmic reticulum membrane]
Where:
  LGK974 = LGK974 [Guide to Pharmacology:11167]
  PORCN:LGK974 = complex of LGK974, PORCN
References, PMID: 22784633, 24277854, 18430724, 10694878, 8985181, 19619488, 22653731, 22888000, 17141155, 8262072, 22108505

Members (1): PORCN